tectorigenin
Mus musculus, Comparative Toxicogenomics Database, MeSH C120039

Interactions in context:
- [tectorigenin co-treated with 1-Naphthylisothiocyanate] results in increased expression of ABCB11 mRNA (PMID 37348807)
- [tectorigenin co-treated with 1-Naphthylisothiocyanate] results in increased expression of ABCB11 protein (PMID 37348807)
- [tectorigenin co-treated with 1-Naphthylisothiocyanate] results in increased expression of ABCC2 protein (PMID 37348807)
- [tectorigenin co-treated with 1-Naphthylisothiocyanate] results in increased expression of ABCC4 protein (PMID 37348807)
- [tectorigenin co-treated with 1-Naphthylisothiocyanate] results in increased activity of CAT protein (PMID 37348807)
- tectorigenin inhibits the reaction [Dietary Fats results in decreased expression of CPT1A mRNA] (PMID 35390440)
- tectorigenin inhibits the reaction [Dietary Fats results in decreased expression of CYP7A1 mRNA] (PMID 35390440)
- tectorigenin inhibits the reaction [Dietary Fats results in decreased expression of CYP7A1 protein] (PMID 35390440)
- tectorigenin inhibits the reaction [Dietary Fats results in increased expression of FASN mRNA] (PMID 35390440)
- tectorigenin inhibits the reaction [Dietary Fats results in increased expression of FASN protein] (PMID 35390440)
- [tectorigenin co-treated with 1-Naphthylisothiocyanate] results in increased expression of GCLC protein (PMID 37348807)
- tectorigenin inhibits the reaction [1-Naphthylisothiocyanate results in decreased expression of GCLC mRNA] (PMID 37348807)
- [tectorigenin co-treated with 1-Naphthylisothiocyanate] results in increased expression of GCLM protein (PMID 37348807)
- tectorigenin inhibits the reaction [1-Naphthylisothiocyanate results in decreased expression of GCLM mRNA] (PMID 37348807)
- tectorigenin inhibits the reaction [1-Naphthylisothiocyanate results in increased expression of GPT protein] (PMID 37348807)
- [tectorigenin co-treated with 1-Naphthylisothiocyanate] results in increased expression of HMOX1 protein (PMID 37348807)
- tectorigenin inhibits the reaction [1-Naphthylisothiocyanate results in decreased expression of HMOX1 mRNA] (PMID 37348807)
- [tectorigenin co-treated with 1-Naphthylisothiocyanate] results in increased expression of NFE2L2 protein (PMID 37348807)
- tectorigenin inhibits the reaction [1-Naphthylisothiocyanate results in decreased expression of NFE2L2 mRNA] (PMID 37348807)
- tectorigenin inhibits the reaction [Dietary Fats results in increased expression of NFKB1 mRNA] (PMID 35390440)
- [tectorigenin co-treated with 1-Naphthylisothiocyanate] results in increased expression of NQO1 protein (PMID 37348807)
- tectorigenin inhibits the reaction [1-Naphthylisothiocyanate results in decreased expression of NR1H4 protein] (PMID 37348807)
- tectorigenin inhibits the reaction [Dietary Fats results in decreased expression of NR1H4 mRNA] (PMID 35390440)
- tectorigenin inhibits the reaction [Dietary Fats results in decreased expression of NR1H4 protein] (PMID 35390440)
- tectorigenin inhibits the reaction [1-Naphthylisothiocyanate results in decreased expression of NR1I3 mRNA] (PMID 37348807)
- tectorigenin inhibits the reaction [Dietary Fats results in decreased expression of OCLN mRNA] (PMID 35390440)
- tectorigenin inhibits the reaction [Dietary Fats results in decreased expression of OCLN protein] (PMID 35390440)
- tectorigenin inhibits the reaction [Dietary Fats results in decreased expression of PPARA mRNA] (PMID 35390440)
- tectorigenin inhibits the reaction [Dietary Fats results in decreased expression of PPARA protein] (PMID 35390440)
- tectorigenin inhibits the reaction [Dietary Fats results in increased expression of SREBF1 mRNA] (PMID 35390440)
- tectorigenin inhibits the reaction [Dietary Fats results in increased expression of SREBF1 protein] (PMID 35390440)
- tectorigenin inhibits the reaction [Dietary Fats results in decreased expression of TJP1 mRNA] (PMID 35390440)
- tectorigenin inhibits the reaction [Dietary Fats results in decreased expression of TJP1 protein] (PMID 35390440)
- tectorigenin inhibits the reaction [Dietary Fats results in increased expression of TLR4 mRNA] (PMID 35390440)
- tectorigenin inhibits the reaction [Dietary Fats results in increased expression of TLR4 protein] (PMID 35390440)
- tectorigenin inhibits the reaction [Dietary Fats results in increased expression of TNF mRNA] (PMID 35390440)
- tectorigenin inhibits the reaction [Dietary Fats results in increased expression of TNF protein] (PMID 35390440)

Effects on cell and tissue processes:
- tectorigenin inhibits the reaction [Dietary Fats affects bile acid and bile salt transport], in Serum (PMID 35390440)
- tectorigenin inhibits the reaction [Dietary Fats affects bile acid and bile salt transport], in Feces (PMID 35390440)
- tectorigenin inhibits the reaction [[Dietary Fats affects bile acid and bile salt transport] which results in decreased abundance of Bile Acids and Salts], in Feces (PMID 35390440)
- tectorigenin inhibits the reaction [[Dietary Fats affects bile acid and bile salt transport] which results in increased abundance of Bile Acids and Salts], in Serum (PMID 35390440)
- [tectorigenin co-treated with 1-Naphthylisothiocyanate] affects bile acid metabolic process, in Plasma (PMID 37348807)
- [[tectorigenin co-treated with 1-Naphthylisothiocyanate] affects bile acid metabolic process] which results in increased abundance of muricholic acid, in Plasma (PMID 37348807)
- [[tectorigenin co-treated with 1-Naphthylisothiocyanate] affects bile acid metabolic process] which results in increased abundance of Ursodeoxycholic Acid, in Plasma (PMID 37348807)
- tectorigenin inhibits the reaction [[1-Naphthylisothiocyanate affects bile acid metabolic process] which results in decreased abundance of glycoursodeoxycholic acid], in Bile (PMID 37348807)
- tectorigenin inhibits the reaction [[1-Naphthylisothiocyanate affects bile acid metabolic process] which results in decreased abundance of Taurochenodeoxycholic Acid], in Bile (PMID 37348807)
- tectorigenin inhibits the reaction [[1-Naphthylisothiocyanate affects bile acid metabolic process] which results in decreased abundance of Taurodeoxycholic Acid], in Bile (PMID 37348807)
- tectorigenin inhibits the reaction [[1-Naphthylisothiocyanate affects bile acid metabolic process] which results in decreased abundance of ursodoxicoltaurine], in Bile (PMID 37348807)
- tectorigenin inhibits the reaction [[1-Naphthylisothiocyanate affects bile acid metabolic process] which results in increased abundance of Bile Acids and Salts], in Plasma (PMID 37348807)
- tectorigenin inhibits the reaction [[1-Naphthylisothiocyanate affects bile acid metabolic process] which results in increased abundance of Bile Acids and Salts], in Liver (PMID 37348807)
- tectorigenin inhibits the reaction [[1-Naphthylisothiocyanate affects bile acid metabolic process] which results in increased abundance of Cholic Acid], in Liver (PMID 37348807)
- tectorigenin inhibits the reaction [[1-Naphthylisothiocyanate affects bile acid metabolic process] which results in increased abundance of Glycocholic Acid], in Plasma (PMID 37348807)
- tectorigenin inhibits the reaction [[1-Naphthylisothiocyanate affects bile acid metabolic process] which results in increased abundance of Glycocholic Acid], in Liver (PMID 37348807)
- tectorigenin inhibits the reaction [[1-Naphthylisothiocyanate affects bile acid metabolic process] which results in increased abundance of Taurochenodeoxycholic Acid], in Plasma (PMID 37348807)
- tectorigenin inhibits the reaction [[1-Naphthylisothiocyanate affects bile acid metabolic process] which results in increased abundance of Taurochenodeoxycholic Acid], in Liver (PMID 37348807)
- tectorigenin inhibits the reaction [[1-Naphthylisothiocyanate affects bile acid metabolic process] which results in increased abundance of Taurocholic Acid], in Plasma (PMID 37348807)
- tectorigenin inhibits the reaction [[1-Naphthylisothiocyanate affects bile acid metabolic process] which results in increased abundance of Taurocholic Acid], in Liver (PMID 37348807)
- tectorigenin inhibits the reaction [[1-Naphthylisothiocyanate affects bile acid metabolic process] which results in increased abundance of Taurocholic Acid], in Bile (PMID 37348807)
- tectorigenin inhibits the reaction [[1-Naphthylisothiocyanate affects bile acid metabolic process] which results in increased abundance of Taurodeoxycholic Acid], in Plasma (PMID 37348807)
- tectorigenin inhibits the reaction [[1-Naphthylisothiocyanate affects bile acid metabolic process] which results in increased abundance of Taurolithocholic Acid], in Plasma (PMID 37348807)
- tectorigenin inhibits the reaction [[1-Naphthylisothiocyanate affects bile acid metabolic process] which results in increased abundance of Taurolithocholic Acid], in Liver (PMID 37348807)
- tectorigenin inhibits the reaction [[1-Naphthylisothiocyanate affects bile acid metabolic process] which results in increased abundance of tauromuricholic acid], in Plasma (PMID 37348807)
- tectorigenin inhibits the reaction [[1-Naphthylisothiocyanate affects bile acid metabolic process] which results in increased abundance of tauromuricholic acid], in Liver (PMID 37348807)
- tectorigenin inhibits the reaction [[1-Naphthylisothiocyanate affects bile acid metabolic process] which results in increased abundance of ursodoxicoltaurine], in Plasma (PMID 37348807)
- tectorigenin inhibits the reaction [1-Naphthylisothiocyanate affects cell volume homeostasis], in Hepatocytes (PMID 37348807)
- tectorigenin inhibits the reaction [Dietary Fats results in decreased cholesterol homeostasis], in Serum (PMID 35390440)
- tectorigenin inhibits the reaction [Dietary Fats results in decreased cholesterol homeostasis], in Liver (PMID 35390440)
- tectorigenin inhibits the reaction [[Dietary Fats results in decreased cholesterol homeostasis] which results in increased abundance of Cholesterol], in Serum (PMID 35390440)
- tectorigenin inhibits the reaction [[Dietary Fats results in decreased cholesterol homeostasis] which results in increased abundance of Cholesterol], in Liver (PMID 35390440)
- tectorigenin inhibits the reaction [Dietary Fats affects cholesterol transport], in Serum (PMID 35390440)
- tectorigenin inhibits the reaction [[Dietary Fats affects cholesterol transport] which results in decreased abundance of Cholesterol, HDL], in Serum (PMID 35390440)
- tectorigenin inhibits the reaction [[Dietary Fats affects cholesterol transport] which results in increased abundance of Cholesterol, LDL], in Serum (PMID 35390440)
- tectorigenin inhibits the reaction [Dietary Fats results in increased fat pad development], in Intra-Abdominal Fat (PMID 35390440)
- tectorigenin inhibits the reaction [Dietary Fats results in decreased host-mediated regulation of intestinal microbiota composition], in Feces (PMID 35390440)
- tectorigenin inhibits the reaction [[Dietary Fats results in decreased host-mediated regulation of intestinal microbiota composition] which results in increased abundance of Lipopolysaccharides], in Serum (PMID 35390440)
- tectorigenin inhibits the reaction [1-Naphthylisothiocyanate results in increased inflammatory response], in Liver (PMID 37348807)
- tectorigenin inhibits the reaction [1-Naphthylisothiocyanate results in increased necrotic cell death], in Liver (PMID 37348807)
- [tectorigenin co-treated with 1-Naphthylisothiocyanate] affects reactive oxygen species metabolic process, in Liver (PMID 37348807)
- [[tectorigenin co-treated with 1-Naphthylisothiocyanate] affects reactive oxygen species metabolic process] which results in decreased abundance of Reactive Oxygen Species, in Liver (PMID 37348807)
- [tectorigenin co-treated with 1-Naphthylisothiocyanate] results in increased superoxide dismutase activity, in Liver (PMID 37348807)
- tectorigenin inhibits the reaction [Dietary Fats results in decreased triglyceride homeostasis], in Serum (PMID 35390440)
- tectorigenin inhibits the reaction [Dietary Fats results in decreased triglyceride homeostasis], in Liver (PMID 35390440)
- tectorigenin inhibits the reaction [[Dietary Fats results in decreased triglyceride homeostasis] which results in increased abundance of Triglycerides], in Serum (PMID 35390440)
- tectorigenin inhibits the reaction [[Dietary Fats results in decreased triglyceride homeostasis] which results in increased abundance of Triglycerides], in Liver (PMID 35390440)
